TRPV4
Type: protein
Organism: Homo sapiens
Identifier: Q9HBA0
Protein name: Transient receptor potential cation channel subfamily V member 4

Curated causal relations that act on it:
GSK1016790A (chemical) up-regulates the activity of TRPV4 by binding.
  Evidence (PMID 23021218): We next examined whether chemical activation of TRPV4 would have the opposite impact on these pathways. When added to 3T3-F442A adipocytes, the TRPV4 agonist GSK1016790A repressed the expression of mRNAs encoding Pgc1a, Ucp1, and Cox8b in a TRPV4-dependent manner (Fig- ure 2I). Taken together, these data strongly suggest that TRPV4 functions as a negative regulator of PGC1a and oxidative metabolism in white adipocytes.

OS9 (Protein OS-9) stabilizes TRPV4 by binding.
  Evidence (PMID 17932042; Homo sapiens, HEK-293 cell): Here we report that OS-9, a ubiquitously expressed endoplasmic reticulum (ER)-associated protein, interacts with the cytosolic N-terminal tail of TRPV4.Thus, OS-9 regulates the secretory transport of TRPV4 and appears to protect TRPV4 subunits from the precocious ubiquitination and ER-associated degradation. Our data suggest that OS-9 functions as an auxiliary protein for TRPV4 maturation.

FYN (Tyrosine-protein kinase Fyn) up-regulates the activity of TRPV4 by phosphorylation.
  Evidence (PMID 34575985; Homo sapiens): ROS could be detected by Fyn, which is required to activate TRPV4 in a redox-sensitive manner. The Ca 2+ response to H 2 O 2 required the basal phosphorylation of TRPV4 by the Src kinase Fyn, which may serve as the redox sensor responsible for TRPV4 activation (Figure 2 ) [220] , and was able to increase barrier permeability [219] .

PKA (protein family: PRKACA, PRKACG, PRKACB) up-regulates the activity of TRPV4 by phosphorylation at Ser162 (FDIVSRGsTADLDGL), Ser189 (DEEFREPsTGKTCLP), Thr175 (GLLPFLLtHKKRLTD).
  Evidence (PMID 19661060; in vitro): We conclude that the serine/threonine kinases PKC and PKA enhance activation of the TRPV4 ion channel by phosphorylation at specific sites and that phosphorylation depends on assembly of PKC and PKA by AKAP79 into a signaling complex with TRPV4.

PKC (protein family: PRKCG, PRKCB, PRKCA, PRKCH, PRKCI, PRKCE, PRKCQ, PRKCZ, PRKCD) up-regulates the activity of TRPV4 by phosphorylation at Ser162 (FDIVSRGsTADLDGL), Ser189 (DEEFREPsTGKTCLP), Thr175 (GLLPFLLtHKKRLTD).
  Evidence (PMID 19661060; in vitro): Activation of the TRPV4 ion channel is enhanced by phosphorylation. TRPV4 is phosphorylated in response to activation of PKC. We conclude that the serine/threonine kinases PKC and PKA enhance activation of the TRPV4 ion channel by phosphorylation at specific sites and that phosphorylation depends on assembly of PKC and PKA by AKAP79 into a signaling complex with TRPV4.

PRKCA (Protein kinase C alpha type) up-regulates the activity of TRPV4 by phosphorylation at Ser162 (FDIVSRGsTADLDGL), Ser189 (DEEFREPsTGKTCLP), Thr175 (GLLPFLLtHKKRLTD).
  Evidence (PMID 19661060; Homo sapiens): We conclude that the serine/threonine kinases PKC and PKA enhance activation of the TRPV4 ion channel by phosphorylation at specific sites and that phosphorylation depends on assembly of PKC and PKA by AKAP79 into a signaling complex with TRPV4.

SGK1 (Serine/threonine-protein kinase Sgk1) up-regulates the activity of TRPV4 by phosphorylation at Ser824 (LRRDRWSsVVPRVVE).
  Evidence (PMID 25972993; Homo sapiens): Recently, we identified that TRPV4 is also one of SGK1 substrate proteins (Fig. . , and the phosphorylation on serine 824 by SGK1 regulates the binding affinity to actin or tubulin [31]. Therefore, we propose the hypothesis that the SGK1 phosphorylation may enhance TRPV4 channel density in the plasma membrane through the dissociation from STIM1, similar with the regulation mechanism of GLUT4 or AQP2 by insulin or vasopressin, respectively , ].

ITCH (E3 ubiquitin-protein ligase Itchy homolog) down-regulates the activity of TRPV4 by ubiquitination.
  Evidence (PMID 17110928; Homo sapiens, HEK-293 cell): AIP4 ubiquitin ligase is involved in the ubiquitination of both TRPV4 and TRPC4.Ubiquitination of TRPV4 is dramatically increased by the HECT (homologous to E6-AP carboxyl terminus)-family ubiquitin ligase AIP4 without inducing degradation of this channel. Instead, AIP4 promotes the endocytosis of TRPV4 and decreases its amount at the plasma membrane.